SynGO synapse annotation of Ppp3cc
Organism: Rattus norvegicus
Type: Gene Ontology causal activity model
Rationale: Authors use a sh-RNA to knockdown CNA gamma in rat primary hippocampal neurons and monitor dynamics of the synaptic vesicle cycle of excitatory synapses using Vglut1-pHluorin. Analysis of the Vglut1-pHluorin responses after 10Hz 100 action potential stimulation revealed a mild, non significant effect of CNA gamma knockdown in synaptic vesicle exocytosis. Analysis of endocytosis kinetics, however, revealed a significant decrease of the time constant of fluorescence recovery, tau, which was rescued by over expression of a shRNA resistant CNA gamma vector. Analysis of the reacidification kinetics discarded an impairment of vesicle reacidification and supported the role of CNA gamma in synaptic vesicle endocytosis. This role seems specific of the gamma isoform and not beta or alpha, since over expression of these did not rescue the endocytosis phenotype, and over expression of the gamma isoform carrying a point mutation in the catalytic domain which inactivates calcineurin could also not rescue the phenotype.. Experimental description: "Rat hippocampal neurons were cotransfected with a Ppp3cc-specific shRNA and the vGlut1- pHluorin construct." "Oligonucleotides of the rat Ppp3cc cDNA target sequence (CGGCTAACTTTGA- AGGAAGTA, Invitrogen) were annealed and ligated into pSUPER"
Gene products: Ppp3cc

Annotated activities:
1. activity of Ppp3cc [RNAi, cell-based assay, genetically encoded fluorescent electrophysiology assay: PMID 26627835]
   part of: regulation of synaptic vesicle endocytosis (occurs in glutamatergic synapse (part of hippocampal formation)) [PMID 26627835]